Ligand: IFNA13
Organism: Homo sapiens
Protein name: Interferon alpha-13

Receptors in cell-cell communication lists:
IFNAR1 (Interferon alpha/beta receptor 1): listed by CellTalkDB, NicheNet v1, NicheNet v2, OmniPath ligrecextra, Pavlicev 2017, Ramilowski 2015, connectomeDB2020, iTALK; secreted ligand; literature supported; stimulation; PMID 21856167, 11698684, 8181059, 7932753, 17174979, 23331499
IFNAR2 (Interferon alpha/beta receptor 2): listed by CellTalkDB, NicheNet v1, NicheNet v2, OmniPath ligrecextra, Pavlicev 2017, Ramilowski 2015, connectomeDB2020, iTALK; secreted ligand; literature supported; stimulation; PMID 21856167, 11278538, 11698684, 8969169, 8181059, 10395669, 23331499
IFNAR1+IFNAR2: listed by CellChatDB v2, OmniPath ligrecextra; IFN-I signalling; secreted signaling; KEGG: hsa04060; stimulation; PMID 11698684, 11278538, 15032600, 7932753
CR2 (Complement receptor type 2): listed by NicheNet v2